Air Pollutants (part 18 of 49)
Mus musculus, Comparative Toxicogenomics Database, MeSH D000393

- [Air Pollutants results in increased abundance of Soot] which results in increased expression of GSR mRNA (PMID 34911549)
- [Air Pollutants results in increased abundance of [Ozone co-treated with Soot]] which results in increased expression of GSTA1 mRNA (PMID 34911549)
- [Air Pollutants results in increased abundance of Ozone] which results in increased expression of GSTA1 mRNA (PMID 34911549)
- [Air Pollutants results in increased abundance of [Ozone co-treated with Soot]] which results in increased expression of GSTA2 mRNA (PMID 34911549)
- [Air Pollutants results in increased abundance of Ozone] which results in increased expression of GSTA2 mRNA (PMID 23019345, 34911549)
- [Air Pollutants results in increased abundance of [Ozone co-treated with Soot]] which results in increased expression of GSTA3 mRNA (PMID 34911549)
- [Air Pollutants results in increased abundance of Ozone] which results in increased expression of GSTA3 mRNA (PMID 34911549)
- [Air Pollutants results in increased abundance of [Ozone co-treated with Soot]] which results in increased expression of GSTA4 mRNA (PMID 34911549)
- [Air Pollutants results in increased abundance of Particulate Matter] which results in increased expression of GSTA4 mRNA (PMID 32579111)
- [Air Pollutants results in increased abundance of [Ozone co-treated with Soot]] which results in increased expression of GSTCD mRNA (PMID 34911549)
- [Air Pollutants results in increased abundance of Ozone] which results in increased expression of GSTCD mRNA (PMID 34911549)
- [Air Pollutants results in increased abundance of [Ozone co-treated with Soot]] which results in decreased expression of GSTM1 mRNA (PMID 34911549)
- [Air Pollutants results in increased abundance of Ozone] which results in decreased expression of GSTM1 mRNA (PMID 34911549)
- [Air Pollutants results in increased abundance of [Ozone co-treated with Soot]] which results in decreased expression of GSTM2 mRNA (PMID 34911549)
- [Air Pollutants results in increased abundance of Ozone] which results in decreased expression of GSTM2 mRNA (PMID 34911549)
- [Air Pollutants results in increased abundance of [Ozone co-treated with Soot]] which results in decreased expression of GSTM7 mRNA (PMID 34911549)
- [Air Pollutants results in increased abundance of [Ozone co-treated with Soot]] which results in increased expression of GSTO1 mRNA (PMID 34911549)
- [Air Pollutants results in increased abundance of Ozone] which results in increased expression of GSTO1 mRNA (PMID 34911549)
- [Air Pollutants results in increased abundance of Ozone] which results in decreased expression of GSTO2 mRNA (PMID 34911549)
- [Air Pollutants results in increased abundance of Particulate Matter] which results in increased expression of GSTP3 mRNA (PMID 36008994)
- [Air Pollutants results in increased abundance of [Ozone co-treated with Soot]] which results in increased expression of GTF2F2 mRNA (PMID 34911549)
- [Air Pollutants results in increased abundance of Particulate Matter] which results in increased expression of GTF2F2 mRNA (PMID 32579111)
- [Air Pollutants results in increased abundance of [Ozone co-treated with Soot]] which results in increased expression of GTF2H5 mRNA (PMID 34911549)
- [Air Pollutants results in increased abundance of Particulate Matter] which results in increased expression of GTF2H5 mRNA (PMID 32579111)
- [Air Pollutants results in increased abundance of Particulate Matter] which results in increased expression of GTF3C6 mRNA (PMID 32579111)
- [Air Pollutants results in increased abundance of [Ozone co-treated with Soot]] which results in decreased expression of GTPBP2 mRNA (PMID 34911549)
- [Air Pollutants results in increased abundance of Particulate Matter] which results in increased expression of GTPBP2 mRNA (PMID 32579111, 36008994)
- [Air Pollutants results in increased abundance of Particulate Matter] which results in increased expression of GT(ROSA)26SOR mRNA (PMID 32579111)
- [Air Pollutants results in increased abundance of Ozone] which results in increased expression of GTSE1 mRNA (PMID 27106289)
- [Air Pollutants results in increased abundance of Ozone] which results in decreased expression of GTSF1 mRNA (PMID 27106289)
- [Air Pollutants results in increased abundance of Particulate Matter] which results in increased expression of GUCA2B mRNA (PMID 39002939)
- [Air Pollutants results in increased abundance of [Ozone co-treated with Soot]] which results in decreased expression of GUCY1A1 mRNA (PMID 34911549)
- [Air Pollutants results in increased abundance of Ozone] which results in decreased expression of GUCY1A1 mRNA (PMID 34911549)
- [Air Pollutants results in increased abundance of [Ozone co-treated with Soot]] which results in decreased expression of GUCY1B1 mRNA (PMID 34911549)
- [Air Pollutants results in increased abundance of Ozone] which results in decreased expression of GUCY1B1 mRNA (PMID 34911549)
- [Air Pollutants results in increased abundance of Ozone] which results in decreased expression of GULO mRNA (PMID 27106289)
- [Air Pollutants results in increased abundance of [Ozone co-treated with Soot]] which results in decreased expression of GULP1 mRNA (PMID 34911549)
- [Air Pollutants results in increased abundance of Ozone] which results in decreased expression of GULP1 mRNA (PMID 27106289)
- [Air Pollutants results in increased abundance of Ozone] which results in increased expression of GUSB mRNA (PMID 34911549)
- [Air Pollutants results in increased abundance of [Ozone co-treated with Soot]] which results in decreased expression of GVIN1 mRNA (PMID 34911549)
- [Air Pollutants results in increased abundance of Ozone] which results in decreased expression of GVIN1 mRNA (PMID 34911549)
- [Air Pollutants results in increased abundance of Particulate Matter] which results in increased expression of GVIN1 mRNA (PMID 36008994)
- [Air Pollutants results in increased abundance of Particulate Matter] which results in increased expression of GVIN2 mRNA (PMID 36008994)
- [Air Pollutants results in increased abundance of [Ozone co-treated with Soot]] which results in decreased expression of GVIN-PS2 mRNA (PMID 34911549)
- [Air Pollutants results in increased abundance of Particulate Matter] which results in increased expression of GVIN-PS2 mRNA (PMID 36008994)
- [Air Pollutants results in increased abundance of Particulate Matter] which results in increased expression of GVIN-PS3 mRNA (PMID 36008994)
- [Air Pollutants results in increased abundance of Particulate Matter] which results in increased expression of GVIN-PS5 mRNA (PMID 36008994)
- [Air Pollutants results in increased abundance of [Ozone co-treated with Soot]] which results in decreased expression of GYPA mRNA (PMID 34911549)
- [Air Pollutants results in increased abundance of Particulate Matter] which results in increased expression of GYPA mRNA (PMID 39002939)
- [Air Pollutants results in increased abundance of Soot] which results in increased expression of GYPA mRNA (PMID 34911549)
- [Air Pollutants results in increased abundance of Ozone] which results in decreased expression of GYPC mRNA (PMID 34911549)
- [Air Pollutants results in increased abundance of Particulate Matter] which results in increased expression of GYS1 mRNA (PMID 30682754, 32579111)
- [Air Pollutants results in increased abundance of [Ozone co-treated with Soot]] which results in decreased expression of GZMA mRNA (PMID 34911549)
- [Air Pollutants results in increased abundance of Ozone] which results in decreased expression of GZMA mRNA (PMID 24381131)
- [Air Pollutants results in increased abundance of [Ozone co-treated with Soot]] which results in decreased expression of GZMB mRNA (PMID 34911549)
- [Air Pollutants results in increased abundance of Ozone] which results in decreased expression of GZMB mRNA (PMID 34911549)
- [Air Pollutants results in increased abundance of [Ozone co-treated with Soot]] which results in increased expression of H1F10 mRNA (PMID 34911549)
- [Air Pollutants results in increased abundance of Ozone] which results in increased expression of H1F10 mRNA (PMID 34911549)
- [Air Pollutants results in increased abundance of [Ozone co-treated with Soot]] which results in increased expression of H1F3 mRNA (PMID 34911549)
- [Air Pollutants results in increased abundance of Ozone] which results in increased expression of H1F3 mRNA (PMID 34911549)
- [Air Pollutants results in increased abundance of Particulate Matter] which results in decreased expression of H1F5 mRNA (PMID 36008994)
- [Air Pollutants results in increased abundance of [Ozone co-treated with Soot]] which results in decreased expression of H2-AA mRNA (PMID 34911549)
- [Air Pollutants results in increased abundance of Ozone] which results in decreased expression of H2-AA mRNA (PMID 34911549)
- [Air Pollutants results in increased abundance of [Ozone co-treated with Soot]] which results in decreased expression of H2-AB1 mRNA (PMID 34911549)
- [Air Pollutants results in increased abundance of Ozone] which results in decreased expression of H2-AB1 mRNA (PMID 34911549)
- [Air Pollutants results in increased abundance of Particulate Matter] which results in decreased expression of H2AC10 mRNA (PMID 36008994)
- [Air Pollutants results in increased abundance of Particulate Matter] which results in decreased expression of H2AC11 mRNA (PMID 36008994)
- [Air Pollutants results in increased abundance of Particulate Matter] which results in decreased expression of H2AC22 mRNA (PMID 36008994)
- [Air Pollutants results in increased abundance of [Ozone co-treated with Soot]] which results in increased expression of H2AC24 mRNA (PMID 34911549)
- [Air Pollutants results in increased abundance of Ozone] which results in increased expression of H2AC24 mRNA (PMID 34911549)
- [Air Pollutants results in increased abundance of Particulate Matter] which results in decreased expression of H2AC4 mRNA (PMID 36008994)
- [Air Pollutants results in increased abundance of [Ozone co-treated with Soot]] which results in increased expression of H2AX mRNA (PMID 34911549)
- [Air Pollutants results in increased abundance of Ozone] which results in increased expression of H2AX mRNA (PMID 34911549)
- [Air Pollutants results in increased abundance of Particulate Matter] which results in decreased expression of H2AX mRNA (PMID 36008994)
- [Air Pollutants results in increased abundance of [Ozone co-treated with Soot]] which results in increased expression of H2AZ1 mRNA (PMID 34911549)
- [Air Pollutants results in increased abundance of Ozone] which results in increased expression of H2AZ1 mRNA (PMID 34911549)
- [Air Pollutants results in increased abundance of Particulate Matter] which results in increased expression of H2AZ2 mRNA (PMID 32579111)
- [Air Pollutants results in increased abundance of Particulate Matter] which results in decreased expression of H2BC12 mRNA (PMID 36008994)
- [Air Pollutants results in increased abundance of Particulate Matter] which results in decreased expression of H2BC13 mRNA (PMID 36008994)
- [Air Pollutants results in increased abundance of Particulate Matter] which results in decreased expression of H2BC15 mRNA (PMID 36008994)
- [Air Pollutants results in increased abundance of [Ozone co-treated with Soot]] which results in decreased expression of H2BC6 mRNA (PMID 34911549)
- [Air Pollutants results in increased abundance of Ozone] which results in decreased expression of H2BC6 mRNA (PMID 34911549)
- [Air Pollutants results in increased abundance of Particulate Matter] which results in decreased expression of H2BC6 mRNA (PMID 36008994)
- [Air Pollutants results in increased abundance of Particulate Matter] which results in decreased expression of H2BC8 mRNA (PMID 36008994)
- [Air Pollutants results in increased abundance of [Ozone co-treated with Soot]] which results in decreased expression of H2-DMB1 mRNA (PMID 34911549)
- [Air Pollutants results in increased abundance of Ozone] which results in decreased expression of H2-DMB1 mRNA (PMID 34911549)
- [Air Pollutants results in increased abundance of Soot] which results in decreased expression of H2-DMB1 mRNA (PMID 34911549)
- [Air Pollutants results in increased abundance of [Ozone co-treated with Soot]] which results in decreased expression of H2-DMB2 mRNA (PMID 34911549)
- [Air Pollutants results in increased abundance of Ozone] which results in decreased expression of H2-DMB2 mRNA (PMID 34911549)
- [Air Pollutants results in increased abundance of Ozone] which results in decreased expression of H2-EB1 mRNA (PMID 34911549)
- [Air Pollutants results in increased abundance of [Ozone co-treated with Soot]] which results in decreased expression of H2-EB2 mRNA (PMID 34911549)
- [Air Pollutants results in increased abundance of Particulate Matter] which results in increased expression of H2-L mRNA (PMID 30682754)
- [Air Pollutants results in increased abundance of Ozone] which results in increased expression of H2-M10.5 mRNA (PMID 27106289)
- [Air Pollutants results in increased abundance of Particulate Matter] which results in increased expression of H2-M2 mRNA (PMID 34416640)
- [Air Pollutants results in increased abundance of [Ozone co-treated with Soot]] which results in decreased expression of H2-M3 mRNA (PMID 34911549)
- [Air Pollutants results in increased abundance of [Ozone co-treated with Soot]] which results in decreased expression of H2-OA mRNA (PMID 34911549)
- [Air Pollutants results in increased abundance of Ozone] which results in decreased expression of H2-OA mRNA (PMID 34911549)
- [Air Pollutants results in increased abundance of [Ozone co-treated with Soot]] which results in decreased expression of H2-OB mRNA (PMID 34911549)
- [Air Pollutants results in increased abundance of Ozone] which results in decreased expression of H2-OB mRNA (PMID 34911549)
- [Air Pollutants results in increased abundance of [Ozone co-treated with Soot]] which results in decreased expression of H2-Q10 mRNA (PMID 34911549)
- [Air Pollutants results in increased abundance of Ozone] which results in decreased expression of H2-Q10 mRNA (PMID 34911549)
- [Air Pollutants results in increased abundance of Particulate Matter] which results in increased expression of H2-Q10 mRNA (PMID 36008994)
- [Air Pollutants results in increased abundance of [Ozone co-treated with Soot]] which results in decreased expression of H2-Q4 mRNA (PMID 34911549)
- [Air Pollutants results in increased abundance of Ozone] which results in decreased expression of H2-Q4 mRNA (PMID 34911549)
- [Air Pollutants results in increased abundance of Soot] which results in decreased expression of H2-Q4 mRNA (PMID 34911549)
- [Air Pollutants results in increased abundance of [Ozone co-treated with Soot]] which results in decreased expression of H2-Q5 mRNA (PMID 34911549)
- [Air Pollutants results in increased abundance of [Ozone co-treated with Soot]] which results in decreased expression of H2-Q6 mRNA (PMID 34911549)
- [Air Pollutants results in increased abundance of Ozone] which results in decreased expression of H2-Q6 mRNA (PMID 34911549)
- [Air Pollutants results in increased abundance of Soot] which results in decreased expression of H2-Q6 mRNA (PMID 34911549)
- [Air Pollutants results in increased abundance of [Ozone co-treated with Soot]] which results in decreased expression of H2-Q7 mRNA (PMID 34911549)
- [Air Pollutants results in increased abundance of Ozone] which results in decreased expression of H2-Q7 mRNA (PMID 34911549)
- [Air Pollutants results in increased abundance of Particulate Matter] which results in increased expression of H2-T22 mRNA (PMID 30682754)
- [Air Pollutants results in increased abundance of [Ozone co-treated with Soot]] which results in decreased expression of H2-T23 mRNA (PMID 34911549)
- [Air Pollutants results in increased abundance of Ozone] which results in decreased expression of H2-T23 mRNA (PMID 34911549)
- [Air Pollutants results in increased abundance of Particulate Matter] which results in increased expression of H2-T23 mRNA (PMID 30682754)
- [Air Pollutants results in increased abundance of [Ozone co-treated with Soot]] which results in decreased expression of H2-T24 mRNA (PMID 34911549)
- [Air Pollutants results in increased abundance of Particulate Matter] which results in decreased expression of H2-T24 mRNA (PMID 34416640)
- [Air Pollutants results in increased abundance of Particulate Matter] which results in increased expression of H2-T3 mRNA (PMID 34416640)
- [Air Pollutants results in increased abundance of Ozone] which results in increased expression of H3C1 mRNA (PMID 27106289)
- [Air Pollutants results in increased abundance of Particulate Matter] which results in decreased expression of H3C1 mRNA (PMID 36008994)
- [Air Pollutants results in increased abundance of Ozone] which results in decreased expression of H3C15 mRNA (PMID 34911549)
- [Air Pollutants results in increased abundance of Particulate Matter] which results in increased expression of H3F3B mRNA (PMID 32579111)
- [Air Pollutants results in increased abundance of Particulate Matter] which results in decreased expression of H4C14 mRNA (PMID 29883952)
- [Air Pollutants results in increased abundance of Particulate Matter] which results in decreased expression of H4C6 mRNA (PMID 29883952)
- [Air Pollutants results in increased abundance of [Ozone co-treated with Soot]] which results in increased expression of H4C9 mRNA (PMID 34911549)
- [Air Pollutants results in increased abundance of Particulate Matter] which results in increased expression of HABP2 mRNA (PMID 29883952)
- [Air Pollutants results in increased abundance of [Ozone co-treated with Soot]] which results in increased expression of HACD1 mRNA (PMID 34911549)
- [Air Pollutants results in increased abundance of Particulate Matter] which results in increased expression of HACD1 mRNA (PMID 32579111)
- [Air Pollutants results in increased abundance of Particulate Matter] which results in decreased expression of HACD4 mRNA (PMID 36008994)
- [Air Pollutants results in increased abundance of Particulate Matter] which results in increased expression of HADH mRNA (PMID 32579111)
- [Air Pollutants results in increased abundance of Particulate Matter] which results in decreased expression of HAL mRNA (PMID 34356074)
- [Air Pollutants results in increased abundance of Ozone] which results in decreased expression of HAMP mRNA (PMID 34911549)
- [Air Pollutants results in increased abundance of Ozone] which results in increased expression of HAND2 mRNA (PMID 27106289)
- [Air Pollutants results in increased abundance of [Ozone co-treated with Soot]] which results in increased expression of HAPLN1 mRNA (PMID 34911549)
- [Air Pollutants results in increased abundance of [Ozone co-treated with Soot]] which results in decreased expression of HARS2 mRNA (PMID 34911549)
- [Air Pollutants results in increased abundance of [Ozone co-treated with Soot]] which results in increased expression of HAS2 mRNA (PMID 34911549)
- [Air Pollutants results in increased abundance of Ozone] which results in increased expression of HAS2 mRNA (PMID 27106289, 34911549)
- [Air Pollutants results in increased abundance of [Ozone co-treated with Soot]] which results in increased expression of HASPIN mRNA (PMID 34911549)
- [Air Pollutants results in increased abundance of Ozone] which results in increased expression of HASPIN mRNA (PMID 34911549)
- [Air Pollutants results in increased abundance of [Ozone co-treated with Soot]] which results in increased expression of HAT1 mRNA (PMID 34911549)
- [Air Pollutants results in increased abundance of Ozone] which results in increased expression of HAT1 mRNA (PMID 34911549)
- [Air Pollutants results in increased abundance of [Ozone co-treated with Soot]] which results in increased expression of HAUS1 mRNA (PMID 34911549)
- [Air Pollutants results in increased abundance of Ozone] which results in increased expression of HAUS1 mRNA (PMID 34911549)
- [Air Pollutants results in increased abundance of Particulate Matter] which results in increased expression of HAUS2 mRNA (PMID 32579111)
- [Air Pollutants results in increased abundance of [Ozone co-treated with Soot]] which results in increased expression of HAUS4 mRNA (PMID 34911549)
- [Air Pollutants results in increased abundance of Ozone] which results in increased expression of HAUS4 mRNA (PMID 34911549)
- [Air Pollutants results in increased abundance of [Ozone co-treated with Soot]] which results in increased expression of HAUS7 mRNA (PMID 34911549)
- [[Air Pollutants results in increased abundance of Particulate Matter] which co-treated with Lipopolysaccharides] results in increased expression of HAVCR1 protein (PMID 35098763)
- [Air Pollutants results in increased abundance of Particulate Matter] which results in increased expression of HAVCR1 protein (PMID 37263574)
- [Vitamin B 6 co-treated with Vitamin B 12 co-treated with Folic Acid] inhibits the reaction [[Air Pollutants results in increased abundance of Particulate Matter] which results in increased expression of HAVCR1 protein] (PMID 37263574)
- [Air Pollutants results in increased abundance of Ozone] which results in increased expression of HAVCR2 mRNA (PMID 34911549)
- [Air Pollutants results in increased abundance of Particulate Matter] which results in decreased expression of HAVCR2 mRNA (PMID 29883952)
- [Air Pollutants results in increased abundance of [Ozone co-treated with Soot]] which results in decreased expression of HBA-A1 mRNA (PMID 34911549)
- [Air Pollutants results in increased abundance of Ozone] which results in decreased expression of HBA-A1 mRNA (PMID 34911549)
- [Air Pollutants results in increased abundance of Particulate Matter] which results in decreased expression of HBA-A1 mRNA (PMID 33241196)
- [Air Pollutants results in increased abundance of [Ozone co-treated with Soot]] which results in decreased expression of HBA-A2 mRNA (PMID 34911549)
- [Air Pollutants results in increased abundance of Ozone] which results in decreased expression of HBA-A2 mRNA (PMID 34911549)
- [Air Pollutants results in increased abundance of Particulate Matter] which results in decreased expression of HBA-A2 mRNA (PMID 34416640)
- [Air Pollutants results in increased abundance of [Ozone co-treated with Soot]] which results in decreased expression of HBB-BS mRNA (PMID 34911549)
- [Air Pollutants results in increased abundance of Ozone] which results in decreased expression of HBB-BS mRNA (PMID 34911549)
- [Air Pollutants results in increased abundance of [Ozone co-treated with Soot]] which results in decreased expression of HBB-BT mRNA (PMID 34911549)
- [Air Pollutants results in increased abundance of Ozone] which results in decreased expression of HBB-BT mRNA (PMID 34911549)
- [Air Pollutants results in increased abundance of Particulate Matter] which results in decreased expression of HBB-BT mRNA (PMID 34416640)
- [Air Pollutants results in increased abundance of Soot] which results in increased expression of HBB-BT mRNA (PMID 34911549)
- [Air Pollutants results in increased abundance of [Ozone co-treated with Soot]] which results in increased expression of HBEGF mRNA (PMID 34911549)
- [Air Pollutants results in increased abundance of Ozone] which results in increased expression of HBEGF mRNA (PMID 34911549)
- [Air Pollutants results in increased abundance of Particulate Matter] which results in increased expression of HBEGF mRNA (PMID 36008994)
- [Air Pollutants results in increased abundance of Particulate Matter] which affects the expression of HBQ1A mRNA (PMID 32636363)
- [Air Pollutants results in increased abundance of [Ozone co-treated with Soot]] which results in decreased expression of HCAR1 mRNA (PMID 34911549)
- [Air Pollutants results in increased abundance of [Ozone co-treated with Soot]] which results in increased expression of HCAR2 mRNA (PMID 34911549)
- [Air Pollutants results in increased abundance of Particulate Matter] which results in increased expression of HCAR2 mRNA (PMID 36008994)
- [Air Pollutants results in increased abundance of Ozone] which results in increased expression of HCK mRNA (PMID 34911549)
- [Air Pollutants results in increased abundance of Particulate Matter] which results in increased expression of HCK mRNA (PMID 36008994)
- [Air Pollutants results in increased abundance of [Ozone co-treated with Soot]] which results in decreased expression of HCLS1 mRNA (PMID 34911549)
- [Air Pollutants results in increased abundance of [Ozone co-treated with Soot]] which results in increased expression of HCN1 mRNA (PMID 34911549)
- [Air Pollutants results in increased abundance of Ozone] which results in increased expression of HCN1 mRNA (PMID 27106289, 34911549)
- [Air Pollutants results in increased abundance of Particulate Matter] which results in increased expression of HCN3 mRNA (PMID 39002939)
- [Air Pollutants results in increased abundance of [Ozone co-treated with Soot]] which results in increased expression of HCN4 mRNA (PMID 34911549)
- [Air Pollutants results in increased abundance of Particulate Matter] which results in decreased expression of HDAC1 mRNA (PMID 32579111, 33241196)
- [Air Pollutants results in increased abundance of [Ozone co-treated with Soot]] which results in decreased expression of HDAC11 mRNA (PMID 34911549)
- [Air Pollutants results in increased abundance of Particulate Matter] which results in decreased expression of HDAC11 mRNA (PMID 29883952)
- [Air Pollutants results in increased abundance of Particulate Matter] which results in decreased expression of HDAC2 mRNA (PMID 33241196)
- [Air Pollutants results in increased abundance of Particulate Matter] which results in decreased expression of HDAC3 mRNA (PMID 33241196)
- [Air Pollutants results in increased abundance of Particulate Matter] which results in increased expression of HDAC5 mRNA (PMID 32579111)
- [Air Pollutants results in increased abundance of Ozone] which results in increased expression of HDAC6 mRNA (PMID 34911549)
- [Air Pollutants results in increased abundance of Particulate Matter] which results in increased expression of HDAC7 mRNA (PMID 32579111)
- [Air Pollutants results in increased abundance of Ozone] which results in decreased expression of HDAC9 mRNA (PMID 27106289)
- [Air Pollutants results in increased abundance of [Ozone co-treated with Soot]] which results in increased expression of HDC mRNA (PMID 34911549)
- [Air Pollutants results in increased abundance of Ozone] which results in increased expression of HDC mRNA (PMID 34911549)
- [Air Pollutants results in increased abundance of Particulate Matter] which results in increased expression of HDC mRNA (PMID 36008994)
- [Air Pollutants results in increased abundance of [Ozone co-treated with Soot]] which results in increased expression of HDGF mRNA (PMID 34911549)
- [Air Pollutants results in increased abundance of Particulate Matter] which results in decreased expression of HDGF mRNA (PMID 29883952)
- [Air Pollutants results in increased abundance of [Ozone co-treated with Soot]] which results in decreased expression of HDGFL3 mRNA (PMID 34911549)
- [Air Pollutants results in increased abundance of Ozone] which results in decreased expression of HDGFL3 mRNA (PMID 34911549)
- [Air Pollutants results in increased abundance of Ozone] which results in increased expression of HDLBP mRNA (PMID 34911549)
- [Air Pollutants results in increased abundance of Ozone] which results in increased expression of HEATR3 mRNA (PMID 34911549)
- [Air Pollutants results in increased abundance of [Ozone co-treated with Soot]] which results in increased expression of HEBP1 mRNA (PMID 34911549)
- [Air Pollutants results in increased abundance of Ozone] which results in increased expression of HEBP1 mRNA (PMID 34911549)
- [Air Pollutants results in increased abundance of Particulate Matter] which results in increased expression of HEBP2 mRNA (PMID 29883952)
- [Air Pollutants results in increased abundance of Particulate Matter] which results in increased expression of HECTD3 mRNA (PMID 32579111)
- [Air Pollutants results in increased abundance of [Ozone co-treated with Soot]] which results in increased expression of HECW1 mRNA (PMID 34911549)
- [Air Pollutants results in increased abundance of Particulate Matter] which results in increased expression of HECW1 mRNA (PMID 34356074)
- [Air Pollutants results in increased abundance of [Ozone co-treated with Soot]] which results in decreased expression of HECW2 mRNA (PMID 34911549)
- [Air Pollutants results in increased abundance of Ozone] which results in decreased expression of HECW2 mRNA (PMID 27106289)
- [Air Pollutants results in increased abundance of [Ozone co-treated with Soot]] which results in decreased expression of HEG1 mRNA (PMID 34911549)
- [Air Pollutants results in increased abundance of [Ozone co-treated with Soot]] which results in increased expression of HELLS mRNA (PMID 34911549)
- [Air Pollutants results in increased abundance of Ozone] which results in increased expression of HELLS mRNA (PMID 27106289, 34911549)
- [Air Pollutants results in increased abundance of [Ozone co-treated with Soot]] which results in decreased expression of HELZ2 mRNA (PMID 34911549)
- [Air Pollutants results in increased abundance of Particulate Matter] which results in increased expression of HELZ2 mRNA (PMID 34356074, 36008994)
- [Air Pollutants results in increased abundance of [Ozone co-treated with Soot]] which results in increased expression of HEMK1 mRNA (PMID 34911549)
- [Air Pollutants results in increased abundance of [Ozone co-treated with Soot]] which results in increased expression of HEPACAM mRNA (PMID 34911549)
